Ortholog: nuclear apoptosis-inducing factor 1
KEGG ortholog K23221
Symbol: NAIF1

Functional classification
KEGG Orthology (KO) > Brite Hierarchies > Protein families: genetic information processing > Chromosome and associated proteins
Chromosome and associated proteins > Eukaryotic type > Gene silencing > Transposable elements

Genes in model organisms
Homo sapiens (human): NAIF1
Mus musculus (house mouse): Naif1
Rattus norvegicus (rat): Naif1
Danio rerio (zebrafish): naif1

References
Lv B et al. Overexpression of the novel human gene, nuclear apoptosis-inducing factor 1, induces apoptosis. Int J Biochem Cell Biol 38:671-83 (2006) doi:10.1016/j.biocel.2005.11.007
